Probable acetyl-CoA acetyltransferase (yqeF, b2844, UniProt Q46939); also called Acetoacetyl-CoA thiolase

Organism: Escherichia coli K-12 MG1655
EC: 2.3.1.9
Location: Cytoplasm (Potential)
General function: Involved in transferase activity, transferring acyl groups other than amino-acyl groups
Specific function: 2 acetyl-CoA = CoA + acetoacetyl-CoA

Reactions:
2 Acetyl-CoA <=> Acetoacetyl-CoA + Coenzyme A (R00238; PMID 21988831)
Acetyl-CoA + Butanoyl-CoA <=> Coenzyme A + 3-Oxohexanoyl-CoA

Pathways:
Benzoate degradation via CoA ligation (ec00632); Benzoate degradation via hydroxylation (ec00362); Butanoate metabolism (ec00650); Fatty acid metabolism (ec00071); Glyoxylate and dicarboxylate metabolism (ec00630); Lysine degradation (ec00310); Metabolic pathways (eco01100); Microbial metabolism in diverse environments (ec01120); Propanoate metabolism (ec00640); Pyruvate metabolism (ec00620); Reductive carboxylate cycle (CO2 fixation) (ec00720); Synthesis and degradation of ketone bodies (ec00072); Terpenoid backbone biosynthesis (ec00900); Tryptophan metabolism (ec00380); Valine, leucine and isoleucine degradation (ec00280)

Metabolites:
3-Oxohexanoyl-CoA; Acetoacetyl-CoA; Acetyl-CoA; Butyryl-CoA; Coenzyme A

Gene Ontology:
Function: catalytic activity; transferase activity; transferase activity, transferring acyl groups; transferase activity, transferring acyl groups other than amino-acyl groups
Process: metabolic process

References:
PMID 9278503, PMID 16738553